Drug: Inosine pranobex (JAN)
KEGG drug D01995
Also called: Isoprinosine (TN)

Properties:
Formula: (C9H9NO3. C5H13NO)3. C10H12N4O5
Exact mass: 1114.5546
Mol weight: 1115.23
Component: Inosine, Dimepranol acedoben

Efficacy:
Antiviral, Immunostimulant

Targets:
Paramyxoviridae RNA-directed RNA polymerase L

Pathways of the targets:
Viral genome structure (ko03230)
Viral replication (ko03240)
Measles (ko05162)

Classification:
Anatomical Therapeutic Chemical (ATC) classification > D DERMATOLOGICALS > D06 ANTIBIOTICS AND CHEMOTHERAPEUTICS FOR DERMATOLOGICAL USE > D06B CHEMOTHERAPEUTICS FOR TOPICAL USE > D06BB Antivirals > D06BB05 Inosine
Anatomical Therapeutic Chemical (ATC) classification > G GENITO URINARY SYSTEM AND SEX HORMONES > G01 GYNECOLOGICAL ANTIINFECTIVES AND ANTISEPTICS > G01A ANTIINFECTIVES AND ANTISEPTICS, EXCL. COMBINATIONS WITH CORTICOSTEROIDS > G01AX Other antiinfectives and antiseptics > G01AX02 Inosine
Anatomical Therapeutic Chemical (ATC) classification > J ANTIINFECTIVES FOR SYSTEMIC USE > J05 ANTIVIRALS FOR SYSTEMIC USE > J05A DIRECT ACTING ANTIVIRALS > J05AX Other antivirals > J05AX05 Inosine pranobex
Anatomical Therapeutic Chemical (ATC) classification > S SENSORY ORGANS > S01 OPHTHALMOLOGICALS > S01X OTHER OPHTHALMOLOGICALS > S01XA Other ophthalmologicals > S01XA10 Inosine
Therapeutic category of drugs in Japan > 6  Agents against pathologic organisms and parasites > 62  Chemotherapeutics > 629  Miscellaneous > 6290  Miscellaneous
Antimicrobials > Antivirals > Genome replication inhibitor > Other inhibitor

Comment:
Therapeutic category: 6290
ATC code: D06BB05 G01AX02 J05AX05 S01XA10
Chemical structure group: DG00407
Product (DG00407): D01995<JP>

Cross-references:
CAS: 36703-88-5
PubChem: 7849057
LigandBox: D01995
NIKKAJI: J369.234E
